ARHGAP45 (Homo sapiens): relations recorded in Comparative Toxicogenomics Database
This database curates links between chemicals and genes. Its gene-to-gene pairs are inferred by rule, often only because both genes are linked to the same chemical, so the cited papers may not show a direct effect.

ARHGAP45 has its expression controlled by NOG [PMID 27188386].
ARHGAP45 is affected by 2,2',4,4'-Tetrabromodiphenyl ether [PMID 31675489]; 2,4-dibromophenyl 2,4,6-tribromophenyl ether [PMID 31675489]; 5-aza-2'-deoxycytidine [PMID 19096014]; Aflatoxin B2 alpha [PMID 30157460]; Arsenic [PMID 25304211]; FR900359 [PMID 37730182]; N(alpha)-methyl-L-tryptophan [PMID 31054353]; acetazolamide [PMID 25811541]; acrylamide [PMID 32763439]; all-trans-retinoic acid [PMID 15498508, 33167477]; amiodarone [PMID 19774075]; aristolochic acid A [PMID 33212167]; benzo[a]pyrene [PMID 22316170, 27901495, 30157460]; benzo[e]pyrene [PMID 30157460]; bis(2-ethylhexyl) phthalate [PMID 28412506]; bisphenol A [PMID 22576693, 25181051, 31601247, 33296240, 34947998]; brinzolamide [PMID 25811541]; caffeine [PMID 35688186]; cefepime [PMID 25811541]; cobalt dichloride [PMID 26095815]; coumarin [PMID 35688186]; diazinon [PMID 22964155]; dioxygen [PMID 26095815]; dorsomorphin [PMID 27188386]; entinostat [PMID 27188386].
ARHGAP45 is affected by fulvestrant [PMID 31601247]; indapamide [PMID 25811541]; methapyrilene [PMID 30157460]; nickel atom [PMID 25583101]; ofloxacin [PMID 25811541]; ozone [PMID 35430440]; phenylmercury acetate [PMID 26272509, 27188386]; quercetin [PMID 21632981]; rotenone [PMID 29955902]; sunitinib [PMID 31533062]; tamibarotene [PMID 15498508]; temozolomide [PMID 31758290]; trichostatin A [PMID 19096014]; tunicamycin [PMID 29453283]; urethane [PMID 28818685]; valproic acid [PMID 23179753, 25979313, 29154799].